Undecaprenyl-diphospho-N-acetylglucosamine-N-acetylmannosaminuronate (cpd15581) in ModelSEED biochemistry

formula C71H113N2O18P2, charge -3, mass 1343.0; SMILES CC(=O)N[C@@H]1[C@H](O[C@H]2[C@H](O)[C@@H](NC(C)=O)[C@@H](OP(=O)([O-])OP(=O)([O-])OC/C=C(/C)CC/C=C(/C)CC/C=C(/C)CC/C=C(/C)CC/C=C(/C)CC/C=C(/C)CC/C=C(/C)CC/C=C(/C)CC/C=C(/C)CC/C=C(/C)CCC=C(C)C)O[C@@H]2CO)O[C@H](C(=O)[O-])[C@@H](O)[C@@H]1O; InChIKey IGGGNUSEBUZFTR-VKNDNNCMSA-K

Synonyms: C55-PP-GlcNAc-ManNAcA; ECA-lipid II; ManNAcA-GlcNAc-PP-lipid; ManNAcA-GlcNAc-pyrophosphorylundecaprenol; N-acetyl-beta-D-mannosaminouronyl-(1->4)-N-acetyl-alpha-D-glucosaminyl-diphospho-ditrans,octacis-undecaprenol; N-acetyl-beta-D-mannosaminuronyl-(1->4)-N-acetyl-alpha-D-glucosaminyl-diphospho-ditrans,octacis-undecaprenol; beta-D-ManNAcA-(1->4)-alpha-D-GlcNAc-PP-Und; beta-D-ManNAcA-(1->4)-alpha-D-GlcNAc-diphospho-ditrans,octacis-undecaprenol

MetaCyc C55-PP-GLCNAC-MANNACA; BiGG unagamu

Formed in:
- Undecaprenyl diphospho N-acetyl-glucosamine + UDP-N-acetyl-D-mannosaminouronate <=> UDP + H+ + Undecaprenyl-diphospho-N-acetylglucosamine-N-acetylmannosaminuronate (rxn08045)
- Undecaprenyl diphospho N-acetyl-glucosamine + UDP-N-acetyl-beta-D-mannosaminouronate <=> UDP + H+ + Undecaprenyl-diphospho-N-acetylglucosamine-N-acetylmannosaminuronate (rxn27413, EC 2.4.1.180)
- TPP + Undecaprenyl-diphospho N-acetylglucosamine-N-acetylmannosaminuronate-N-acetamido-4,6-dideoxy-D-galactose => dTDP-4-acetamido-4,6-dideoxy-D-galactose + Undecaprenyl-diphospho-N-acetylglucosamine-N-acetylmannosaminuronate (rxn30671)
Consumed in:
- dTDP-4-acetamido-4,6-dideoxy-D-galactose + Undecaprenyl-diphospho-N-acetylglucosamine-N-acetylmannosaminuronate <=> H+ + dTDP + Undecaprenyl-diphospho N-acetylglucosamine-N-acetylmannosaminuronate-N-acetamido-4,6-dideoxy-D-galactose (rxn08023, EC 2.4.1.-, 2.4.1.325)